Curated chemical-gene interactions, Comparative Toxicogenomics Database
Organism: Rattus norvegicus

The compound results in decreased activity of protein:
- SLCO1B1 (PMID 32259555)

Interactions in context:
- [the compound results in decreased activity of SLCO1B1 protein] which results in decreased uptake of Bosentan (PMID 32259555)

Compound: sinensetin (MeSH C059295)
